Organism: Homo sapiens

Regulation collected from pathway and interaction resources:
1. HSF1 (Heat shock factor protein 1) represses transcription of [this gene product] [ExTRI, GEREDB, NTNU.Curated; PMID 16303760, 18546582]
2. IRF1 (Interferon regulatory factor 1) induces transcription of [this gene product] [ExTRI, NTNU.Curated; PMID 16530516, 19056926]
3. AR (Androgen receptor) regulates transcription of [this gene product] [HTRIdb; PMID 20610535]
4. ESR1 (Estrogen receptor) regulates transcription of [this gene product] [HTRIdb; PMID 18414489]
5. SPI1 (Transcription factor PU.1) induces transcription of [this gene product] [GOA; PMID 28481873]
6. STAT1 (Signal transducer and activator of transcription 1-alpha/beta) induces transcription of [this gene product] [ExTRI, GEREDB, GOA, TRRUST, DoRothEA confidence D; PMID 18035482]
7. TP53 (Cellular tumor antigen p53) represses transcription of [this gene product] [ExTRI, NTNU.Curated; PMID 20198350]
8. Binding partners, no direction known: AKT1 [HINT, HuRI, IntAct; PMID 33961781, 32296183]; BIRC7 [HuRI, InnateDB; PMID 17613533]; RNF114 [HINT, HuRI, IntAct; PMID 23645206, 25313037, 33961781, 32296183]; RNF166 [HINT, HuRI, IntAct; PMID 33130818, 33961781, 32296183]

Intercellular roles and location: intracellular

Target: XAF1
Identifier: Q6GPH4
Protein name: XIAP-associated factor 1